Gluconeogenesis in Shewanella pealeana (strain ATCC 700345 / ANG-SQ1)

Class: Carbohydrate biosynthesis

Member: Fructose-1,6-bisphosphatase class 1, gene fbp (Spea_0731), UniProt A8H0H1, EC 3.1.3.11
  beta-D-fructose 1,6-bisphosphate + H2O = beta-D-fructose 6-phosphate + phosphate [RHEA:11064]
  Cofactors: Mg(2+)
  Location: Cytoplasm
  Evidence for the pathway: by sequence model
Member: Phosphoenolpyruvate carboxykinase (ATP), gene pckA (Spea_0140), UniProt A8GYT2, EC 4.1.1.49
  oxaloacetate + ATP = phosphoenolpyruvate + ADP + CO2 [RHEA:18617]
  Cofactors: Mn(2+)
  Location: Cytoplasm
  Function: Involved in the gluconeogenesis. Catalyzes the conversion of oxaloacetate (OAA) to phosphoenolpyruvate (PEP) through direct phosphoryl transfer between the nucleoside triphosphate and OAA.
  Evidence for the pathway: by sequence model
Member: Glucose-6-phosphate isomerase, gene pgi (Spea_1073), UniProt A8H1G3, EC 5.3.1.9
  alpha-D-glucose 6-phosphate = beta-D-fructose 6-phosphate [RHEA:11816]
  Location: Cytoplasm
  Function: Catalyzes the reversible isomerization of glucose-6-phosphate to fructose-6-phosphate.
  Evidence for the pathway: by sequence model
Member: Triosephosphate isomerase, gene tpiA (Spea_3064), UniProt A8H744, EC 5.3.1.1
  D-glyceraldehyde 3-phosphate = dihydroxyacetone phosphate [RHEA:18585]
  Location: Cytoplasm
  Evidence for the pathway: by sequence model
